Caption: Scientific hypothesis, validation process, and the pathway from LPR to MFCs
Paper: Multifunctional Tailoring of Fertilizer Composites Directly Derived From Phosphate Rock. Zenglian Qi, et al. Adv Sci (Weinh). 2026 Feb;13(11). PMC12931167, F1
Pathway figure: Multifunctional Tailoring of Fertilizer Composites Directly Derived From Phosphate Rock
